MNXR193484: reaction in the MetaNetX namespace

Reaction: GDP (MNXM1103285) + alpha-L-Fuc-(1->2)-beta-D-Gal-(1->3)-alpha-D-Gal-(1->3)-alpha-D-GlcNAc-PP-Und (MNXM1132512) + H(+) (MNXM1) = beta-D-Gal-(1->3)-alpha-D-Gal-(1->3)-alpha-D-GlcNAc-diphospho-ditrans,octacis-undecaprenol (MNXM1132511) + GDP-beta-L-fucose (MNXM1364176)
Mass and charge balanced.
EC numbers: 2.4.1

The same reaction in each source database:
- MetaCyc RXN-21873: GDP-beta-L-fucose + beta-D-Gal-(1->3)-alpha-D-Gal-(1->3)-alpha-D-GlcNAc-diphospho-ditrans,octacis-undecaprenol => GDP + alpha-L-Fuc-(1->2)-beta-D-Gal-(1->3)-alpha-D-Gal-(1->3)-alpha-D-GlcNAc-PP-Und + H+
